sucrose synthesis, sucrose degradation, pyrophosphate recycling in Arabidopsis thaliana
Subsystem of OptFlux repository model Arabidopsis_core_model, a genome-scale metabolic model of Arabidopsis thaliana. It holds 1 reaction and 2 genes.

reaction | equation | compartment | EC | gene rule | PMID
UGPase_c: UDPG pyrophosphorylase | H+, proton + Glucose 1-phosphate + Uridine triphosphate ⇌ UDP-Glucose + Diphosphate, Pyrophosphate | cytosol | 2.7.7.9 | UGP2 [AT5G17310] or UGP1 [AT3G03250] | -